EC 4.1.1.69: 3,4-dihydroxyphthalate decarboxylase

Reaction catalysed:
- 3,4-dihydroxyphthalate + H(+) = 3,4-dihydroxybenzoate + CO2
Other names: 3,4-dihydroxyphthalate carboxy-lyase
Class: Lyases (EC 4.-.-.-) > Carbon-carbon lyases (EC 4.1.-.-) > Carboxy-lyases (EC 4.1.1.-)
Rhea reactions: 3,4-dihydroxyphthalate + H(+) = 3,4-dihydroxybenzoate + CO2 (RHEA:18601)
Cofactors recorded on its proteins: a divalent metal cation (3)
Pathways recorded on its proteins:
- Xenobiotic degradation; phthalate degradation (3)

Swiss-Prot proteins (3 in 3 organisms):
- Arthrobacter keyseri: phtC (Q9AGK2)
- Rhodococcus jostii (strain RHA1): padC1 (Q0RWC9)
- Terrabacter sp. (strain DBF63): phtC (Q93UV7)
